links between pyk2 and map kinases

Organism: Homo sapiens
Source: BioCarta (as imported by the Pathway Interaction Database) pyk2pathway

Steps (the source gives no order; links and order are inferred where one step's product is used by another):

Reaction 1
Equation: PLC-gamma (PLCG1) -> PLC-gamma (PLCG1) {active}
Catalyst: GPCR/G-alpha-q
Where:
  GPCR/G-alpha-q = complex of G-alpha-q (GNAQ), GPCR
Next: step 2

Reaction 2
Equation: PIP2 -> IP3 + DAG
Catalyst: PLC-gamma (PLCG1) {active}
Next: step 4, step 3

Reaction 3: Transport
Equation: calcium -> calcium [cytoplasm]
Catalyst: IP3
Next: step 4, step 6

Reaction 4
Equation: PKC -> PKC {active}
Catalyst: calcium [cytoplasm] | DAG
Where:
  PKC = any of PKC-alpha (PRKCA), PKC-beta (PRKCB)
  PKC {active} = any of PKC-alpha (PRKCA), PKC-beta (PRKCB)
Next: step 5

Reaction 5
Equation: PYK2 (PTK2B) -> PYK2 (PTK2B) {active}
Catalyst: PKC {active}
Next: step 8

Reaction 6: Complex assembly
Equation: CaM + calcium [cytoplasm] -> CaM/Ca ++ {active}
Where:
  CaM = any of Similar to CaM1, Similar to CaM2, CaM1, CaM2 (CAMK2B), CaM3, Similar to CaM3
  CaM/Ca ++ {active} = complex of CaM, calcium
Next: step 7

Reaction 7
Equation: PYK2 (PTK2B) -> PYK2 (PTK2B) {active}
Catalyst: CaM/Ca ++ {active}
Next: step 8

Reaction 8: Complex assembly
Equation: PYK2 (PTK2B) {active} + SRC -> PYK2/SRC {form 1}
Where:
  PYK2/SRC {form 1} = complex of PYK2 (PTK2B) {active}, SRC
Next: step 9, step 28, step 21

Reaction 9: Complex assembly
Equation: GRB2 + Sos1 + PYK2/SRC {form 1} -> PYK2/SRC/GRB2/SOS-1
Where:
  PYK2/SRC/GRB2/SOS-1 = complex of GRB2, PYK2 (PTK2B) {active}, Sos1, SRC
Next: step 10

Reaction 10: Complex assembly
Equation: SHC (SHC1) + PYK2/SRC/GRB2/SOS-1 -> SHC/GRB2/SOS-1 {active}
Where:
  SHC/GRB2/SOS-1 {active} = complex of GRB2, SHC (SHC1), Sos1
Next: step 11

Reaction 11
Equation: RAS (HRAS) + guanosine 5`-triphosphate -> RAS (HRAS) {active} + nucleoside diphosphate
Catalyst: SHC/GRB2/SOS-1 {active}
Next: step 12

Reaction 12
Equation: RAF1 -> RAF1 {active}
Catalyst: RAS (HRAS) {active}
Next: step 13, step 16

Reaction 13
Equation: MEK1 (MAP2K1) -> MEK1 (MAP2K1) {active}
Catalyst: RAF1 {active}
Inhibitors (-): chloroquine
Next: step 14, step 15

Reaction 14
Equation: ERK2 (MAPK1) -> ERK2 (MAPK1) {active} [cytoplasm]
Catalyst: MEK1 (MAP2K1) {active}
Next: step 20

Reaction 15
Equation: ERK1 (MAPK3) -> ERK1 (MAPK3) {active} [cytoplasm]
Catalyst: MEK1 (MAP2K1) {active}
Next: step 18

Reaction 16
Equation: MEK2 (MAP2K2) -> MEK2 (MAP2K2) {active}
Catalyst: RAF1 {active}
Inhibitors (-): chloroquine
Next: step 17, step 19

Reaction 17
Equation: ERK1 (MAPK3) -> ERK1 (MAPK3) {active} [cytoplasm]
Catalyst: MEK2 (MAP2K2) {active}
Next: step 18

Reaction 18: Transport
Equation: ERK1 (MAPK3) {active} [cytoplasm] -> ERK1 (MAPK3) {active} [nucleus]

Reaction 19
Equation: ERK2 (MAPK1) -> ERK2 (MAPK1) {active} [cytoplasm]
Catalyst: MEK2 (MAP2K2) {active}
Next: step 20

Reaction 20: Transport
Equation: ERK2 (MAPK1) {active} [cytoplasm] -> ERK2 (MAPK1) {active} [nucleus]

Reaction 21: Complex assembly
Equation: PYK2/SRC {form 1} + CRKL + p130CAS (BCAR1) -> PYK2/SRC/P130cas/CRKL
Where:
  PYK2/SRC/P130cas/CRKL = complex of p130CAS (BCAR1), PYK2 (PTK2B) {active}, SRC, CRKL
Next: step 22

Reaction 22
Equation: RAC1 -> RAC1 {active}
Catalyst: PYK2/SRC/P130cas/CRKL
Next: step 23

Reaction 23
Equation: PAK1 -> PAK1 {active}
Catalyst: RAC1 {active}
Next: step 24

Reaction 24
Equation: MEKK1 (MAP3K1) -> MEKK1 (MAP3K1) {active}
Catalyst: PAK1 {active}
Next: step 25

Reaction 25
Equation: MKK4 (MAP2K4) -> MKK4 (MAP2K4) {active}
Catalyst: MEKK1 (MAP3K1) {active}
Next: step 26

Reaction 26
Equation: JNK (MAPK8) -> JNK (MAPK8) {active}
Compartment: cytoplasm
Catalyst: MKK4 (MAP2K4) {active}
Next: step 27

Reaction 27
Equation: c-JUN -> c-JUN {active}
Compartment: nucleus
Catalyst: JNK (MAPK8) {active} [cytoplasm]

Reaction 28
Equation: MEK3 (MAP2K3) -> MEK3 (MAP2K3) {active}
Catalyst: PYK2/SRC {form 1}
Next: step 29

Reaction 29
Equation: p38 (MAPK14) -> p38 (MAPK14) {active} [cytoplasm]
Catalyst: MEK3 (MAP2K3) {active}
Next: step 30

Reaction 30: Transport
Equation: p38 (MAPK14) {active} [cytoplasm] -> p38 (MAPK14) {active} [nucleus]

Participating genes (26): BCAR1, CAMK2B, CRKL, GNAQ, GRB2, HRAS, JUN, MAP2K1, MAP2K2, MAP2K3, MAP2K4, MAP3K1, MAPK1, MAPK14, MAPK3, MAPK8, PAK1, PLCG1, PRKCA, PRKCB, PTK2B, RAC1, RAF1, SHC1, SOS1, SRC